Organism: Shewanella piezotolerans (strain WP3 / JCM 13877)

Sub-pathway: N-formimidoyl-L-glutamate from L-histidine
Step 1 of 3: Histidine ammonia-lyase, gene hutH (swp_0134), UniProt B8CGY5, EC 4.3.1.3
  L-histidine = trans-urocanate + NH4(+) [RHEA:21232]
  Location: Cytoplasm
  Evidence for the pathway: by sequence model
Step 2 of 3: Urocanate hydratase, gene hutU (swp_0133), UniProt B8CGY4, EC 4.2.1.49
  4-imidazolone-5-propanoate = trans-urocanate + H2O [RHEA:13101]
  Cofactors: NAD(+)
  Location: Cytoplasm
  Function: Catalyzes the conversion of urocanate to 4-imidazolone-5-propionate.
  Evidence for the pathway: by sequence model
Step 3 of 3: Imidazolonepropionase, gene hutI (swp_0131), UniProt B8CGY2, EC 3.5.2.7
  4-imidazolone-5-propanoate + H2O = N-formimidoyl-L-glutamate [RHEA:23660]
  Cofactors: Zn(2+), Fe(3+)
  Location: Cytoplasm
  Evidence for the pathway: by sequence model

Pathway: L-histidine degradation into L-glutamate (amino-acid degradation) in Shewanella piezotolerans (strain WP3 / JCM 13877).
